# Cephamycin C + S-Adenosyl-L-homocysteine <=> 7a-Hydroxy-O-carbamoyl-deacetylcephalosporin C + S-Adenosyl-L-methionine
KEGG reaction R05303

Equation:
Cephamycin C + S-Adenosyl-L-homocysteine <=> 7a-Hydroxy-O-carbamoyl-deacetylcephalosporin C + S-Adenosyl-L-methionine

Compounds:
S-Adenosyl-L-methionine (C00019, C15H22N6O5S)
S-Adenosyl-L-homocysteine (C00021, C14H20N6O5S)
Cephamycin C (C06566, C16H22N4O9S)
7a-Hydroxy-O-carbamoyl-deacetylcephalosporin C (C06569, C15H20N4O9S)

Substrate-product pairs:
S-Adenosyl-L-methionine / S-Adenosyl-L-homocysteine (RC00003)
Cephamycin C / 7a-Hydroxy-O-carbamoyl-deacetylcephalosporin C (RC01324)

Pathways:
Penicillin and cephalosporin biosynthesis (map00311)
Metabolic pathways (map01100)
Biosynthesis of secondary metabolites (map01110)

Modules:
Cephamycin C biosynthesis, aminoadipate + cycteine + valine => cephamycin C (M00673)

Orthologs:
cephamycin C biosynthesis protein (cmcI, K18062)
